1,3-dipropyl-8-cyclopentylxanthine
Rattus norvegicus, Comparative Toxicogenomics Database, MeSH C051360

Interactions in context:
- 1,3-dipropyl-8-cyclopentylxanthine inhibits the reaction [cordycepin inhibits the reaction [APP protein modified form results in increased activity of ACHE protein]] (PMID 30031108)
- 1,3-dipropyl-8-cyclopentylxanthine binds to and results in decreased activity of ADORA1 protein (PMID 10642308, 10677590, 11311893)
- [1,3-dipropyl-8-cyclopentylxanthine binds to and results in decreased activity of ADORA1 protein] which results in decreased susceptibility to 2-chloro-N(6)cyclopentyladenosine (PMID 11311893)
- 1,3-dipropyl-8-cyclopentylxanthine inhibits the reaction [N(6)-cyclopentyladenosine inhibits the reaction [Phenylephrine results in increased expression of ADORA1 mRNA]] (PMID 19966059)
- 1,3-dipropyl-8-cyclopentylxanthine inhibits the reaction [N(6)-cyclopentyladenosine inhibits the reaction [Phenylephrine results in increased expression of ADORA1 protein]] (PMID 19966059)
- 1,3-dipropyl-8-cyclopentylxanthine inhibits the reaction [Dipyridamole results in increased expression of LEP protein] (PMID 10746648)
- 1,3-dipropyl-8-cyclopentylxanthine inhibits the reaction [2-chloro-N(6)cyclopentyladenosine results in increased phosphorylation of MAPK1 protein] (PMID 17293559)
- 1,3-dipropyl-8-cyclopentylxanthine inhibits the reaction [2-chloro-N(6)cyclopentyladenosine results in increased phosphorylation of MAPK3 protein] (PMID 17293559)
- 1,3-dipropyl-8-cyclopentylxanthine inhibits the reaction [[moxonidine binds to and results in increased activity of NISCH protein] which results in decreased susceptibility to Ethanol] (PMID 22613216)
- 1,3-dipropyl-8-cyclopentylxanthine inhibits the reaction [[9-(2-hydroxy-3-nonyl)adenine co-treated with 4-nitrobenzylthioinosine] inhibits the reaction [Phenylephrine results in increased expression of NPPA mRNA]] (PMID 19966059)
- 1,3-dipropyl-8-cyclopentylxanthine inhibits the reaction [N(6)-cyclopentyladenosine inhibits the reaction [Phenylephrine results in increased expression of NPPA mRNA]] (PMID 15452191)

Effects on cell and tissue processes:
- 1,3-dipropyl-8-cyclopentylxanthine inhibits the reaction [Cyclic AMP promotes the reaction [Potassium Chloride results in increased muscle contraction]], in Vas Deferens (PMID 39151807)
- 1,3-dipropyl-8-cyclopentylxanthine inhibits the reaction [Potassium Chloride results in increased muscle contraction], in Vas Deferens (PMID 39151807)
- 1,3-dipropyl-8-cyclopentylxanthine inhibits the reaction [2-chloro-N(6)cyclopentyladenosine inhibits the reaction [[Oxygen deficiency co-treated with Glucose deficiency] results in increased positive regulation of apoptotic process]], in Astrocytes, Cells, Cultured (PMID 17293559)
- 1,3-dipropyl-8-cyclopentylxanthine inhibits the reaction [Glucose results in increased vasodilation], in Jejunum, Blood Vessels (PMID 20452612)
- 1,3-dipropyl-8-cyclopentylxanthine promotes the reaction [Glyburide results in decreased vasodilation], in Ileum, Blood Vessels (PMID 17414428)
